Curated chemical-gene interactions, Comparative Toxicogenomics Database
Organism: Homo sapiens

The compound results in increased expression of mRNA:
- A1BG, A2M, AACSP1, AASS, ABAT, ABCA1, ABCA4, ABCB5, ABCG4, ABHD8, ABLIM3, ACOT4, ACTA1, ACTA2, ACVRL1, ADAM11, ADAM19, ADAM21, ADAMTS14, ADAMTS4, ADAMTS6, ADAMTSL4, ADAP2, ADGRA2, ADGRB1, ADGRE1, ADGRF4, ADGRV1, ADORA2A, ADRB1, ADRB2, ADTRP, AFAP1L2, AGAP2, AGPAT4-IT1, AHNAK2, AHRR, AIF1L, ALDH1A3, ALDH4A1, ALOX5, ALOX5AP, AMHR2, AMOTL1, AMPD3, ANGPT1, ANKDD1A, ANKRD1, ANKRD2, ANKRD20A20P, ANKRD20A8P, ANKRD26P1, ANKRD29, ANKRD34A, ANKRD34B, ANKRD55, ANTXR1, ANTXR2, ANXA10, ANXA6, AOC3, AOX1, AP1S1, AP1S3, APOBEC3H, APOD, APOE, APOLD1, ARC, AREG, ARG2, ARHGAP22, ARHGAP25, ARHGDIB, ARHGEF4, ARL14, ARL4C, ARMC3, ARMH1, ARMH4, ARSG, ARSI, ARVCF, ASB2, ASB4, ASMT, ASMTL, ASPHD2, ASS1, ASTN2, ATCAY, ATP1A2, ATP1B2, ATP2A3, ATP2B1-AS1, ATP4A, ATP6V0A4, ATP8B3, AZU1, BAIAP3, BARX1, BATF2, BATF3, BCL11A, BCL2A1, BCL2L10, BCO2, BDNF, BEX2, BEX4, BHLHE41, BIK, BIRC3, BMP7, BMP8A, BMPER, BTBD17, BTG2, BTG2-DT, C10orf67, C10orf90, C11orf91, C11orf96, C19orf18, C1orf116, C1orf226, C1orf54, C1QL4, C2, C6orf141, C6orf58, C8orf89, C9orf43, CA4, CABP1, CACNA1G, CACNA2D2, CACNG7, CALCA, CALHM3, CALML6, CAMKV, CAMTA1, CAPG, CAPN12, CAPN3, CARD16, CARD9, CASC15, CASP10 (PMID 26079696)
- CATSPERZ, CCBE1, CCDC146, CCDC148, CCDC160, CCDC169, CCDC28B, CCDC3, CCDC30, CCK, CCL18, CCL2, CCL20, CCL26, CCL3, CCL5, CCL7, CCM2L, CCN3, CCN5, CCND2, CD22, CD33, CD40, CD47, CD52, CD55, CD68, CD70, CD79B, CD82, CD83, CD8A, CDC42BPG, CDCP1, CDH15, CDH23, CDIP1, CDIPTOSP, CDNF, CDS1, CDYL2, CECR7, CELF4, CELF5, CEND1, CERS1, CETN4P, CFAP251, CFAP263, CFAP300, CFAP43, CFAP52, CFAP58, CFAP70, CFAP92, CFLAR-AS1, CGA, CGN, CGNL1, CHAC1, CHCHD10, CHD5, CHRM3, CHRNA3, CHRNA7, CHST1, CHST11, CHST2, CHST6, CIBAR2, CIMIP6, CITED1, CITED4, CKB, CKMT1A, CLC, CLCN4, CLDN3, CLDN4, CLEC18B, CLIC3, CLMP, CLTRN, CNIH2, CNIH3, CNN1, CNN2, COBL, COL13A1, COL16A1, COL1A1, COL28A1, COL5A1, COL6A2, COLEC12, COPG2IT1, CORO6, COTL1, COX8C, COXFA4L3, CPA4, CPT1C, CRABP1, CRABP2, CRB1, CREB3L3, CRIP2, CRIP3, CRLF1, CRTAC1, CRYBG1, CRYBG2, CRYM, CSAG1, CSAG2, CSAG4, CSF1R, CSF2RA, CSF3, CSRP1, CSTA, CT45A1, CT45A5, CTAG1A, CTHRC1, CTPS1, CTSH, CXCL1, CXCL10, CXCL14, CXCL17, CXCL2, CXCL3, CXCL5, CXCL8, CXCR4, CYB561, CYB5R1, CYB5R2, CYFIP2, CYP26A1, CYP2C18, CYP2J2, CYP4F2, CYRIA, CYSRT1, CYTH4, DACT3, DAPL1 (PMID 26079696)
- DAW1, DCBLD2, DCLK1, DENND1C, DENND2C, DENND2D, DGKA, DHDH, DHRS2, DHX58, DIPK1B, DIRAS1, DISC1, DKK3, DLL1, DLX2, DMD, DMKN, DNAAF11, DNAAF19, DNAAF3, DNAH10, DNAH12, DNAH7, DNAI1, DNAI3, DNAI4, DNAI7, DNAJC5B, DNER, DNM1P46, DNM3, DOCK4, DOCK5, DPP4, DPYD, DPYSL5, DRC12, DSCR8, DTX1, DUSP1, DUSP26, DUSP6, DYDC2, EBI3, ECM1, EDN2, EEF1A2, EFCAB10, EFEMP1, EFHD1, EFNB2, EFNB3, EFR3B, EGR2, ELAPOR1, ELFN2, ELMOD1, ELOVL3, ELOVL4, EMP1, ENHO, ENO2, ENO3, ENOX1, ENTREP1, EOMES, EPHA10, EPHA2, EPHB2, EPHB3, EPN3, EREG, ERGIC1, ESAM, ETNK2, EVI5L, EXOC3L4, EXPH5, F2R, FA2H, FABP6, FAM106C, FAM133A, FAM184A, FAM238B, FAM25A, FAM27C, FAM43A, FAM43B, FAM90A1, FAM90A10, FAM90A7, FAM9B, FAS, FBLIM1, FBLN2, FBLN5, FBN2, FBXO2, FBXO41, FDXR, FEZ1, FGD3, FGF13, FGF20, FGFBP1, FGFBP3, FHL2, FHOD3, FKBP1B, FLCN, FLNA, FLYWCH1, FMO4, FMOD, FNDC11, FNDC3B, FNDC5, FOXN3-AS1, FOXN4, FPR1, FRG2, FRG2B, FRG2C, FRMD5, FRMD8, FRRS1, FRZB, FSCN1, FSTL3, FSTL4, FTCD, FUOM, FUT3, FXYD7, FYN, GAB3, GABBR2, GAD1, GADD45A, GADD45G, GAGE7, GAL, GALNT10, GALNT16, GALNT18, GALNT5, GALNT6, GAMT (PMID 26079696)
- GARIN1B, GARNL3, GATA5, GBP1, GBX2, GCGR, GCNT1, GCOM1, GDF11, GDF15, GDPD1, GFI1, GFOD1, GFRA1, GJA3, GJB2, GJB4, GJB5, GJD3, GKN1, GKN2, GLDC, GLIPR1, GLIPR2, GM2A, GMPR, GNAO1, GNAZ, GNG7, GOLGA7B, GPR143, GPR155, GPR160, GPR20, GPR37L1, GPR87, GPRC5A, GPX1, GRAMD1C, GRAMD2B, GREB1L, GRHL1, GRHL3, GRIN2C, GRIN3B, GRM4, GRP, GSTM3, GSTO2, GUCY1B1, HAPLN3, HAS2-AS1, HAS3, HBA2, HBE1, HBEGF, HBG1, HBQ1, HCN4, HCST, HES2, HES7, HEY1, HID1, HIVEP3, HK2, HKDC1, HLA-B, HLA-DOA, HLA-DPB1, HLA-DQA2, HLA-F, HMGCS1, HMSD, HMX1, HOXD1, HOXD10, HPCA, HPCAL4, HPSE, HRK, HS6ST2, HSD17B3, HSPA2, HSPB8, HUS1B, HYAL1, HYCC1, ICA1, ICAM1, ICAM2, ICAM4, ICAM5, ICMT-DT, IDI2-AS1, IER3, IFI30, IFIT1, IGDCC4, IGF2, IGFL2, IGSF1, IL11, IL20RB, IL21R, IL32, IL4I1, IL6, IL7R, INA, INSL3, INSYN2A, INTS6L, IQCH, IRAG1, IRAG1-AS1, IRGM, IRX4, ISG15, ITGA3, ITGA4, ITGA7, ITGAX, ITGB4, ITGBL1, ITLN2, ITM2A, ITPR1, JAKMIP1, JAML, JPH3, JPH4, KAZN, KBTBD8, KCNG3, KCNH2, KCNJ12, KCNK6, KCNMA1, KCNMB4, KCNN1, KCNN3, KCNN4, KCNV1, KIAA1549L, KIF3C, KIF5C, KIF9-AS1, KIRREL2, KIRREL3 (PMID 26079696)
- KLB, KLC3, KLHDC8A, KLHL13, KLHL30, KLK1, KLK8, KLLN, KLRG1, KLRG2, KREMEN2, KRT19, KRT19P2, KRT222, KRT23, KRT80, KRT86, KRT8P12, KRTDAP, KSR2, L1CAM, LACTB, LALBA, LAMA1, LAMA2, LAMC2, LAMP3, LAT2, LAYN, LBH, LCE1C, LCN2, LEKR1, LFNG, LHFPL6, LHX4, LHX6, LIMS2, LINC00173, LINC00239, LINC00304, LINC00467, LINC00474, LINC00520, LINC00589, LINC00839, LINC00937, LINC01191, LINC02078, LINC02210, LINC02874, LINC02902, LINGO1, LIPH, LMF1, LMO2, LMTK3, LONRF3, LOXL4, LPCAT2, LRATD1, LRCH2, LRFN1, LRRC24, LRRC3, LRRC32, LRRC36, LRRC66, LST1, LUM, LY6D, LY6K, LY96, LYPD1, LYPD3, LZTS1, MAFB, MAGEH1, MAL, MAN1C1, MANCR, MAOA, MAP1B, MAP6, MAPT, MARCHF3, MARCHF4, MAST1, MBD3L2, MBD5, MCAM, MCF2L-AS1, MCMDC2, MCTP1, MDM2, MEG3, MEG8, MEGF11, MEGF6, MEI1, METRNL, MFSD12, MGARP, MGAT4A, MIA, MICA, MICAL2, MICB, MILR1, MIR1181, MIR1268A, MIR130B, MIR137HG, MIR183, MIR193A, MIR193B, MIR210, MIR28, MIR3152, MIR3195, MIR3198-1, MIR34A, MIR4281, MIR7-3HG, MIR9-1HG, MKLN1, MMP1, MMP10, MMP15, MMP2, MOB3B, MORN5, MOXD1, MPP1, MPP4, MPV17L, MR1, MRO, MROH3P, MS4A15, MS4A7, MSX2P1, MT1B, MT1E, MT1X, MYCBPAP, MYH9, MYOM3, MYPN, MYRFL (PMID 26079696)
- MYT1, NABP1, NACC2, NALCN, NANOS1, NAP1L3, ASPNAT, NAV3, NDRG4, NECTIN4, NEFH, NEFL, NEFM, NEK10, NEU4, NEURL3, NEUROD2, NFASC, NFE2L3, NGEF, NGFR, NIBAN1, NID2, NIPAL4, NKD1, NKD2, NKX2-1, NMNAT2, NMRK1, NMUR1, NOS1, NOS2, NOVA2, NPAS1, NPHS1, NPL, NPPC, NPTX1, NPTX2, NPY2R, NR6A1, NRG1, NRROS, NRXN2, NSG1, NTF4, NTN1, NTN5, NXPH3, NXPH4, OAS1, OASL, OBSL1, OCA2, ODAD3, OGDHL, OLR1, OSBPL6, OSCAR, OTULINL, OXCT1, P2RY2, PABPC1L, PADI1, PADI2, PADI3, PAEP, PAGE1, PAGE2B, PAQR5, PARP8, PAX1, PAX6, PBX4, PCDH1, PCDHA1, PCDHA12, PCDHA3, PCDHB10, PCDHB16, PCDHB5, PCDHB6, PCDHB8, PCDHGB1, PDE2A, PDE4DIP, PDE6A, PDGFB, PDGFRA, PDLIM5, PDLIM7, PDP1, PDXK, PDZD4, PDZD7, PEAR1, PGF, PGM5-AS1, PHLDA1, PHLDA3, PI16, PIANP, PID1, PIK3R3, PIM2, PIWIL1, PIWIL2, PKD1L1-AS1, PKD2L1, PLA2G10, PLAAT1, PLAC1, PLAC8, PLAG1, PLAT, PLAU, PLAUR, PLCXD2, PLEK2, PLEKHB1, PLEKHF1, PLEKHG5, PLIN3, PLIN4, PLK2, PLK3, PLPPR3, PLXNA3, PLXNB3, PMEPA1, PNLIPRP2, PNPLA3, PODNL1, PODXL, POM121L9P, PON1, POTEB, POTED, POTEE, POTEM, PPEF1, PPFIA4, PPM1J, PPM1K, PPP1R27, PPP4R4, PRAG1, PRAMEF12, PRAMEF14, PRAMEF15 (PMID 26079696)
- PRAMEF4, PRDM13, PRDM16, PRDM8, PRKCH, PROCR, PRPH, PRR29, PRR5-ARHGAP8, PRRT4, PRRX2, PRSS35, PRSS56, PRSS57, PSCA, PSG8, PTGDS, PTGER2, PTGIR, PTPRVP, PTX3, PURPL, PXDN, RAB26, RAB31, RAB3A, RAB3B, RAB5C, RAB7B, RAC3, RADX, RAET1E, RALGAPA2, RASGEF1A, RASGRF2, RASGRP1, RASGRP2, RASSF10, RASSF2, RASSF4, RBM24, RBP1, RBP7, RBPMS2, RCN3, RCOR2, RDH12, REEP2, REEP6, RET, RETREG1, REXO1L1P, RFPL1, RFPL2, RFPL4A, RGMA, RGS16, RGS22, RGS9, RGS9BP, RHBDL2, RHCG, RHPN1, RIIAD1, RILP, RIMS3, RIMS4, RIN1, RINL, RLN2, RNF150, RNF182, RNF183, RNF212, RNF213, RPS6KA2, RRAD, RRAGD, RRM2B, RSPH1, RSPH10B, RSPH4A, RTL8B, RTN2, RTN4RL1, S100A2, S100A8, S100A9, SAA1, SAA2, SAA4, SALL4, SAMD4A, SAMD9, SAMD9L, SARDH, SATL1, SBK1, SCG2, SCGB1D1, SCGB1D2, SCN4B, SDK2, SDR42E1, SELENOP, SELENOW, SEMA6B, SEPTIN3, SEPTIN4, SEPTIN5, SEPTIN6, SERPINB3, SERPINB4, SERPINB8, SERPINE1, SERPINE2, SESN1, SESN2, SESN3, SFMBT2, SGPP2, SH2D3C, SH2D5, SH2D6, SH3BGRL3, SHANK2, SHC4, SHISAL2B, SHROOM2, SIGLEC14, SIX2, SKAP1, SKIDA1, SLAMF7, SLC14A1, SLC16A10, SLC16A2, SLC16A6, SLC1A2, SLC23A3, SLC25A41, SLC2A4, SLC2A6, SLC30A1, SLC30A3, SLC35F3, SLC39A8, SLC43A2, SLC44A5, SLC45A1 (PMID 26079696)
- SLC4A11, SLC4A5, SLC52A1, SLC52A3, SLC5A10, SLC60A1, SLC66A1LP, SLC6A10P, SLC6A15, SLC6A8, SLC7A10, SLC8A2, SLCO4A1, SLIT3, SLITRK4, SLITRK6, SLN, SMIM1, SMIM10L2B, SMIM24, SNAI3, SNCA, SNORA2A, SNORA62, SNRPN, SNX22, SOCS1, SOD2, SORBS1, SORL1, SOX8, SP140, SP5, SPANXA1, SPANXB1, SPANXN5, SPATA45, SPINK2, SPMIP6, SPNS2, SPOCD1, SPOCK2, SRCIN1, SRPX, SSTR2, SSX4B, ST3GAL1, ST3GAL5, ST8SIA5, STAC2, STARD4, STAT4, STK17A, STK31, STK33, STON1, STX17-DT, STXBP6, STYK1, SUCNR1, SUGCT, SULF2, SUN3, SUSD2, SYN2, SYPL2, SYT11, SYT12, SYT7, SYT9, SYTL2, SYTL3, TAP2, TBC1D2, TBX3, TBXA2R, TCAM1P, TCEA3, TCEAL8, TCF21, TCF7, TCHH, TCN1, TDO2, TENT5C, TEX11, TEX19, TFCP2L1, TGFB2, THBD, THEM5, THEMIS2, THSD1, THY1, TIAM1, TIGAR, TIGD7, TIMP2, TINCR, TIPARP, TLR10, TLR2, TLX2, TM7SF2, TMC4, TMC6, TMC8, TMEM108, TMEM130, TMEM139, TMEM151A, TMEM158, TMEM164, TMEM191A, TMEM229B, TMEM255A, TMEM26, TMEM266, TMEM270, TMEM38A, TMEM52, TMEM61, TMEM63C, TMEM74, TMEM86A, TMEM92, TMPRSS7, TMTC1, TNFAIP3, TNFAIP6, TNFRSF10A, TNFRSF10B, TNFRSF10D, TNFRSF9, TNFSF14, TNFSF15, TNFSF9, TNIK, TNNC2, TNNI3, TNS4, TOX2, TPM1, TPP2, TPTE2P6, TRABD2A, TRIM31, TRIM36, TRIM43, TRIM46 (PMID 26079696)
- TRIM50, TRIM53CP, TRO, TRPV2, TSGA10, TSPAN10, TSPAN14, TSPAN18, TSPAN19, TSPAN33, TSPEAR-AS2, TSPYL2, TTC9B, TTYH2, TUBAL3, TUBB8, UBASH3B, UBQLNL, UCA1, UCN2, UCP2, UGT2B7, ULBP1, ULBP2, UNC5B, UNC5D, USB1, USP17L9P, USP44, VANGL2, VAV1, VCX2, VDR, VGF, VILL, VIPR1, VLDLR-AS1, VNN1, VPREB3, VPS53, VSTM1, VTCN1, VWA5B2, VWCE, WFS1, WIPF3, WLS, WNT11, WNT2B, WNT7B, WSCD1, XDH, ZBED2, ZBTB8B, ZCCHC18, ZDHHC22, ZDHHC8, ZFP2, ZFP82, ZMIZ1-AS1, ZMIZ2, ZMYND12, ZNF134, ZNF136, ZNF197, ZNF256, ZNF284, ZNF304, ZNF316, ZNF365, ZNF419, ZNF432, ZNF542P, ZNF544, ZNF547, ZNF548, ZNF549, ZNF572, ZNF585A, ZNF585B, ZNF608, ZNF613, ZNF616, ZNF671, ZNF709, ZNF717, ZNF774, ZNF780A, ZNF780B, ZNF815P, ZNF816, ZNF841, ZNF850, ZNF880, ZNFX1 (PMID 26079696)
- ADGRE2, CEMIP, CYP1A1, DHRS9, KIF1A, SBSN (PMID 25014914)
- PTGIS (PMID 17255567)

The compound results in decreased expression of mRNA:
- AANAT, ABCC3, ABCC6, ABCG5, ACMSD, ACRV1, ACSM6, ACTA2-AS1, ADAM33, ADAMTS10, ADAMTS17, ADAMTS19, ADAMTSL3, ADH1C, ADH6, AFF2, AGER, AGT, AGTR1, AHI1-DT, AKR1C4, ALDH1L1, ALDH3B1, AMBP, AMPH, ANKH, ANKS4B, ANLN, ANP32B, ANP32E, ANXA11, ANXA13, AP1M2, APOA1, APOH, APOL4, APOL6, AQP3, ARHGAP11A, ARHGAP11B, ARRB1, ARSD, ARSH, ART4, ARX, ASB18, ASF1B, ASGR1, ASGR2, ASPM, ATAD3C, AURKB, B3GNT6, BAAT, BARD1, BICRA, BIRC5, BLM, BMP6, BRCA1, BRIP1, BRPF3, BUB1, BUB1B, C11orf87, C11orf97, C16orf86, C16orf96, C1QB, C1QTNF5, C1QTNF6, C1R, C1S, C4BPA, C6, C9orf152, CACNA1B, CACNA1I, CACNG4, CADM2, CAMK2N1, CAMP, CARMN, CARNS1, CC2D2B, CCDC121, CCDC15, CCDC18, CCL21, CCNA2, CCNB1, CCNB2, CCNE2, CCNF, CDC20, CDC25C, CDC45, CDCA3, CDCA5, CDCA8, CDH16, CDK1, CDK10, CDK2, CDKN2C, CDT1, CECR2, CENPA, CENPE, CENPF, CENPH, CENPI, CENPK, CENPN, CENPO, CENPP, CEP78, CFAP74, CFB, CFI, CHD3, CHIT1, CHRAC1, CHRDL2, CHRNB4, CIB4, CIDEB, CIP2A, CIROZ, CIT, CKAP2L, CKS1B, CLDN22, CLDN4, CLRN3, COL26A1, COL5A1-AS1, COX6A2, CP, CPAMD8, CPAP, CPLX2, CPN1, CPXM2, CREBBP, CRHR1, CRX, CSH1, CTDSP1, CTNND2 (PMID 26079696)
- CXCL12, CYP2C9, CYP2G1P, CYP4F11, CYTIP, DCST2, DDC, DDO, DEFB104B, DEFB105B, DEFB129, DEPDC1, DEPDC1B, DHFR, DIAPH3, DLGAP5, DPEP1, DPEP3, DRAIC, DRC8, DRD3, DRGX, DSCAML1, DSCC1, DSN1, E2F7, E2F8, ECEL1P2, EDN3, EFCAB11, EGFEM1P, EME1, EPB41L4A-DT, EPC2, EPCIP, ERICH4, ERMAP, ERP27, ESCO2, ESPL1, ETS2, EXOSC8, EYS, F13B, F2, F5, F7, FAAP24, FAM110A, FAM111B, FAM13A, RUMY4, FANCD2, FANCI, FASLG, FBXL19-AS1, FBXO24, FBXO43, FBXO5, FBXW12, FCRL2, FER1L6, FFAR2, FGA, FGB, FGG, FGL1, FIGNL1, FMO5, FMR1-AS1, FN3K, FOS, FOXM1, FRAT1, FRMD4B, FRY, FXYD2, GAL3ST1, GALNTL6, GAS2L3, GATA3-AS1, GBA3, GCKR, GCLC, GFRA4, GINS1, GINS2, GJB1, GLYCTK, GPR146, GPR173, GPX2, GRK7, GSTA5, GTF2IRD2, GTSE1, GUCA2A, H1-4, H1-8, H19, H1-9P, H2AC1, H2AC13, H2AC17, H2AC20, H2AC21, H2AC25, H2AC4, H2AC6, H2BC21, H2BC6, H3C10, H3C12, H3C15, H3C2, H3C4, H3C7, H4C1, H4C13, H4C15, H4C2, H4C4, H4C5, H4C7, H4C8, H4C9, HABP2, HAO1, HAPLN4, HASPIN, HDAC7, HFE, HGD, HHIPL2, HIC1, HIRIP3, HISLA, HJURP, HLA-DPB2, HLA-DQA1, HLA-DRB5, HMGB2, HMGB3, HMGB3P1, HMGB3P22, HMGB3P27, HMGB3P30, HMGN2, HMGN2P20, HMGN2P25 (PMID 26079696)
- HMGN2P28, HMHB1, HMMR, HNF1A, HNF1A-AS1, HNF4A, HOXB2, HPD, HPX, HTR2B, IAPP, IER5L, IFITM1, IGFBP1, IGFBP3, IGSF22, IL37, ING3, INHBA, INSL4, IQCF2, IQGAP3, ITGA11, ITGA9, ITGB3BP, ITIH2, JADE2, KANK4, KANSL1-AS1, KATNBL1, KCTD15, KIAA0319, KIF11, KIF14, KIF15, KIF18A, KIF18B, KIF19, KIF20A, KIF20B, KIF22, KIF23, KIF24, KIF2C, KIF4A, KIFC1, KL, KLF15, KLF2, KLF8, KLHL24, KNL1, KNTC1, KRT17P5, KRT39, KRT4, KRTAP4-1, LAD1, LAMA4, LCK, LEFTY1, LGALS2, LHX8, LILRA4, LIN9, LINC00261, LINC00311, LINC00317, LINC00410, LINC00608, LINC00649, LINC00951, LINC00996, LINC01233, LINC01310, LINC01387, LINC01559, LINC02817, LINC02906, LIPT2, LMNB1, LRRC19, LRRC3C, LRRC72, MACROD2, MAD2L1, MAPK4, MAT1A, MATN1, MC3R, MCM2, MCM5, MCM7, MCM9, MELK, MIATNB, MIOX, MIR1246, MIR1290, MIR2052HG, MIR924HG, MIS18A, MIS18BP1, MKI67, MMEL1, MMS22L, MND1, MNS1, MORN1, MOV10L1, MRGPRG, MSRA, MTMR11, MUC5B, MVB12A, MXD3, MYBPC1, MYO1A, NCAPD2, NCAPD3, NDC80, NEB, NECAB2, NEIL3, NEK2, NEURL1B, NHERF4, NLRP3, NLRP4, NLRP5, NPM1P42, NPNT, NR0B1, NR1D2, NR1H4, NR4A2, NRAD1, NTN3, NUCKS1, NUDT9P1, NUF2, NUP85, NUSAP1, OAS2, OIP5, OPTC, OR13A1, OR2A2, OR2A25, OR2B6 (PMID 26079696)
- OR2W1, OR3A3, OR51E1, OR51E2, OR52L1, OR7A10, OR8H2, OR8J1, ORC1, ORC6, OSGIN1, OTOG, PABPC5-AS1, PACSIN1, PALLD, PAQR3, PAX3, PAXIP1-DT, PBK, PCBP2, PCGF5, PCLAF, PCSK6, PDZK1, PER2, PER3, CPQ, PGLYRP3, PHF19, PHF2, PIEZO2, PIF1, PIGW, PIK3R5, PIMREG, PIP, PKP1, PLA2G1B, PLA2G5, PLEKHA6, PLEKHS1, PLIN1, PLK1, PLK4, PLPP7, PMF1, PMFBP1, POC1A, POM121L10P, POU1F1, POU2AF3, PPP1R16B, PPP1R3E, PRC1, PRELID2, PRR11, PSD4, PSMC1P7, PSRC1, PTCH2, PTPRCAP, PTPRN, PTPRS, PTTG1, PTTG2, PTTG3P, QRFP, RAB11B, RAD21L1, RAD51AP1, RAD54L, RAP1GAP, RAX, RBM48, RBMX, RCCD1, RECQL, RECQL4, REG4, RFC3, RMI2, RNASE4, RPL28, RPS29, RRM2, SAMD12-AS1, SCARNA23, SERPINA1, SERPINA10, SGO1, SH3TC1, SHCBP1, SHISA3, SIM1, SIRPD, SKA1, SKOR1, SLC13A3, SLC17A3, SLC18A1, SLC22A3, SLC23A1, SLC25A21, SLC26A1, SLC26A3, SLC45A2, SLC5A11, SLC5A9, SLCO1B1, SLPI, SMC1A, SMC2, SMC4, SMLR1, SMPD3, SMPD5, SNAR-B2, SNHG7, SOX12, SP100, SPACA6, SPAG5, SPATA31E1, SPC24, SPC25, SPDEF, SPON2, SPP2, SSTR4, ST3GAL3, ST6GALNAC1, STMN1, STUM, SULT1C4, SUN5, SUV39H1, SVEP1, TACR3, TAPBPL, TARM1, TAS2R5, TAS2R9, TC2N, TCP10L, TCTN2, TDRD1, TESPA1, TET2, TEX35, TF (PMID 26079696)
- TFEC, TFF3, TFPI, TGM3, TH, THOC6, THRSP, TICRR, TLDC2, TM4SF20, TM4SF5, TMBIM4, TMC1, TMCO2, TMCO5A, TMED1, TMEM174, TMEM200C, TMEM37, TMEM80, TMPO, TMPO-AS1, TNFRSF14, TNFRSF18, TNFRSF19, TNK2-AS1, TNR, TOP2A, TOR3A, TP53, TPO, TPRXL, TPT1P8, TRA, TRAPPC3L, TREML2, TRMT10A, TRMT5, TROAP, TRPM3, TSHZ1, TSPAN8, TTC28-AS1, TTK, TTR, TTTY6B, TYRO3P, UBE2C, UCMA, UCP3, UGT3A2, UMODL1, UNC45A, UNC5A, VSIG1, WDR90, WNT6, WNT9B, WWTR1-AS1, YPEL1, YPEL4, YPEL5P2, ZAR1L, ZDHHC8BP, ZFP36, ZFP57, ZFYVE28, ZGRF1, ZNF214, ZNF395, ZNF497, ZNF568, ZNF618, ZNF66, ZNF76, ZPBP, ZWINT (PMID 26079696)
- B3GALT4, CA9, SLC39A5 (PMID 25014914)

The compound results in increased methylation of gene:
- ACOT9, AIRE, BMP10, CCNA1, CCNB1IP1, CD163L1, CEP85, CHD3, COX17, CSNK1A1P1, DNAAF2, GJA9-MYCBP, H2BC6, HSD17B11, JCHAIN, KCNF1, KIF7, LHFPL3, LRRC74A, MFN1, MIR128-1, MIR583, MRPS18A, MYT1, NCOR1P1, NFXL1, NMBR, NUF2, OR10Z1, PCDHA10, PCDHA9, PDE4A, PEX2, PHACTR1, PIK3C2A, PLPPR5, PRH1-PRR4, PRKACB, REG1A, RPA4, SLK, SNCA, SPINK4, STPG4, TDRKH, THUMPD3, TRIM27, TTTY5, UBXN4, UGT2B10, WDR75, ZFHX2, ZNF525 (PMID 30002397)

The compound results in increased secretion of protein:
- CXCL8, IL6 (PMID 26079696)

The compound results in decreased methylation of gene:
- C9orf57 (PMID 30002397)

The compound affects the expression of mRNA:
- SYNPO (PMID 26079696)

Interactions in context:
- AKR1B1 protein affects the reduction of the compound analog (PMID 11306073)
- AKR1B1 protein results in increased reduction of the compound (PMID 9890881)
- [ALDH1A1 protein binds to NAD] which results in increased oxidation of the compound (PMID 25450233)
- [ALDH1A1 protein co-treated with NAD] results in increased oxidation of the compound (PMID 10559215, 10856427)
- ALDH1A1 protein results in increased oxidation of the compound (PMID 21349255)
- [NAD co-treated with the compound] inhibits the reaction [Acrolein results in decreased activity of ALDH1A1 protein] (PMID 22339434)
- the compound inhibits the reaction [Acrolein results in decreased activity of ALDH1A1 protein] (PMID 22339434)
- [ALDH1B1 protein co-treated with NAD] results in increased metabolism of the compound (PMID 7779080)
- ALDH2 protein polymorphism affects the metabolism of the compound (PMID 11744614)
- ALDH2 protein results in increased metabolism of the compound (PMID 20954713)
- ALDH2 protein results in increased oxidation of the compound (PMID 21349255, 23295226)
- daidzin inhibits the reaction [ALDH2 protein results in increased oxidation of the compound] (PMID 21349255)
- Magnesium promotes the reaction [ALDH2 protein results in increased oxidation of the compound] (PMID 23295226)
- molinate inhibits the reaction [ALDH2 protein results in increased metabolism of the compound] (PMID 20954713)
- molinate metabolite inhibits the reaction [ALDH2 protein results in increased metabolism of the compound] (PMID 20954713)
- molinate sulfoxide inhibits the reaction [ALDH2 protein results in increased metabolism of the compound] (PMID 20954713)
- ALDH3A1 protein results in increased metabolism of the compound (PMID 19822198)

Effects on cell and tissue processes:
- 3-buten-2-one promotes the reaction [the compound results in increased cell death], in Astrocytes, Cell Line, Tumor (PMID 27288850)
- Acrylamide promotes the reaction [the compound results in increased cell death], in Astrocytes, Cell Line, Tumor (PMID 27288850)
- the compound results in increased cell death, in Astrocytes, Cell Line, Tumor (PMID 27288850)
- the compound results in decreased cell growth, in A549 Cells (PMID 30002397)

Compound: propionaldehyde (MeSH C005556)
